# Retromer complex
Organism: Saccharomyces cerevisiae S288C
Complex Portal accession: CPX-1653

A coat complex that mediates the recycling of transmembrane proteins from endosomes to the trans-Golgi network. Functions in endosomal membrane protein sorting and transport for endosome-to-Golgi retrieval. Involved in the retrieval of a vacuolar protein sorting VPS10 (P32319) protein, from endosome for retrograde transport to the trans-Golgi network.

Properties: VPS26-VPS35-VPS29 form a cargo sorting trimer on the endosomal membrane often referred to as cargo selective complex (CSC). VPS5 and VPS17 form a sorting nexin dimer. VPS5 and VPS17 are SNX proteins containing Bin-Amphysin-Rvs (BAR) domains for inducing membrane curvature during cargo sorting, and phox homology (PX) domains that anchor them to the endosomal membranes via strong interaction between the PX domains and the phosphatidylinositide-3-phosphates of the membrane. The CSC and the SNX subcomplexes are recruited separately, then assemble into a complex on the endosomal membranes It is not clear whether, the CSC components assembles in the cytoplasm into a trimer before its recruitment or is assembled on the membranes.

Gene Ontology: endocytic recycling (GO:0032456); endomembrane system (GO:0012505); retromer complex (GO:0030904); retrograde transport, endosome to Golgi (GO:0042147)

Components:
1. VPS17 (Vacuolar protein sorting-associated protein 17, UniProt P32913)
2. VPS35 (Vacuolar protein sorting-associated protein 35, UniProt P34110)
3. VPS29 (Vacuolar protein sorting-associated protein 29, UniProt P38759)
4. PEP8 (Carboxypeptidase Y-deficient protein 8, UniProt P40335)
5. VPS5 (Vacuolar protein sorting-associated protein 5, UniProt Q92331)

Evidence: biological system reconstruction evidence based on inference from background scientific knowledge used in manual assertion (ECO:0005547)
References: PMID 15078902, PMID 28757549